SEC22B: pathway-derived functional interactions
Reactome functional interaction network. Organism: Homo sapiens.

SEC22B is acted on by [catalysis] CSNK1D.
SEC22B is functionally linked, without direction, to [same complex, same reaction] TRAPPC2B.
SEC22B is functionally linked, without direction, to [same complex, shared input] ARCN1, AREG, ARF4, ARFGAP1, ARFGAP2, ARFGAP3, BET1, BNIP1, CALR, CD59, CENPE, CNIH1, CNIH2, CNIH3, COL7A1, COPA, COPB1, COPB2, COPE, COPG1, COPG2, COPZ1, COPZ2, CTSC, CTSZ, F5, F8, FOLR1, GBF1, GOLGA2, GORASP1, GOSR2, GRIA1, KDELR1, KDELR2, KDELR3, KIF11, KIF15, KIF18A, KIF22, KIF23, KIF26A, KIF2A, KIF2B, KIF2C, KIF3A, KIF3B, KIF3C, KIF4A, KIF4B, KIF5A, KIFAP3, KLC1, KLC2, LMAN1, MCFD2, NAPA, NBAS, NSF, RAB1A, RAB1B, RACGAP1, RINT1, SAR1B, SCFD1, SEC13, SEC16A, SEC16B, SEC23A, SEC23IP, SEC24A, SEC24B, SEC24C, SEC24D, SEC31A, SERPINA1, STX18, STX4, STX5, SURF4, TAP1, TAP2, TAPBP, TFG, TGFA, TMED10, TMED2, TMED3, TMED7, TMED9, TRAPPC1, TRAPPC10, TRAPPC2L, TRAPPC3, TRAPPC4, TRAPPC5, TRAPPC6A, TRAPPC6B, TRAPPC9, USE1, USO1, ZW10.